SynGO synapse annotation of Vamp2
Organism: Rattus norvegicus
Type: Gene Ontology causal activity model
Rationale: Fig1C and 1D show quantitative immunoEM for VAMP2 located to presynaptic terminals in mice. For controls, preincubation with antigen and VAMP2 KO mice are shown and quantified. Vesicles are difficult to observe here but the antibody is clearly specific. Fig4D-F, 4H: quantitative immunoEM on rat hippocampal cultures, detected by immuno-gold. VAMP2 immune reactivity is most abundant on synaptic vesicles for all 3 antibodies. Fig5D-F: quantitative immunoEM on rat intact tissue, detected by immuno-gold. VAMP2 immune reactivity is most abundant on synaptic vesicles. Given VAMP2 contains a transmembrane domain the annotation "integral component" of synaptic vesicle membrane is selected.. Experimental description: Both rats and mice: M&M: "Wistar male rats weighing 250-300 g were used for EM, 1-4 day old Wistar rats for primary hippocampal cultures, PVG male rats weighing 200-250 g for WB and LM. SNAP-25 knock-out (KO) mice (Washbourne et al., 2002) and VAMP2 KO mice (Schoch et al., 2001) were used to evaluate antibody specificity."

Annotated activities:
1. activity of Vamp2 [PMID 30703389]
   occurs in: synaptic vesicle membrane (part of hippocampal formation) [PMID 30703389]

Gene products: Vamp2